EC 1.14.14.149, 5-epiaristolochene 1,3-dihydroxylase (SABIO-RK enzyme)
Other names: 5-epiaristolochene,NADPH:oxygen oxidoreductase (1- and 3-hydroxylating); 5-epi-aristolochene 1,3-dihydroxylase; EAH
Class: Oxidoreductases > Acting on paired donors with incorporation of molecular oxygen > With reduced flavin or flavoprotein as one donor, and incorporation of one atom of oxygen

Reactions measured:
- H+ + NADPH + O2 + 1-beta-Hydroxy-5-epiaristolochene <-> H2O + NADP+ + Capsidiol
- H+ + NADPH + O2 + 3-alpha-Hydroxy-5-epiaristolochene <-> H2O + NADP+ + Capsidiol
- H+ + NADPH + O2 + 5-Epiaristolochene <-> H2O + NADP+ + 1-beta-Hydroxy-5-epiaristolochene
- 2 H+ + 2 NADPH + 2 O2 + 5-Epiaristolochene <-> 2 H2O + 2 NADP+ + Capsidiol